# YIF1A
Organism: Homo sapiens
Protein name: Protein YIF1A

Ligands in cell-cell communication lists:
- GPR37 (Prosaposin receptor GPR37): listed by Cellinker (via LIANA)